Pathway figure: Updated model of BRCA1-53BP1 interplay in HR and tumor suppression
Paper: New twist on BRCA1-mediated DNA recombination repair and tumor suppression. Dali Zong, et al. Trends Cell Biol. 2026 Jan;36(1). PMC12354295, F3
Text mining of the figure suggests these Homo sapiens genes: RAD51, BRCA1, PALB2, BRCA2

Caption: Endogenous DNA damage often results from mishaps during DNA replication. Recent studies have suggested that the context in which recombinogenic DSBs are generated influences their processing and repair. (1) Replication-coupled DSBs, such as those generated by nick-induced fork collapse, undergo immediate end resection with no requirement for BRCA1 and is not inhibited by 53BP1); however, BRCA1 is essential for the recruitment of PALB2-BRCA2 leading to canonical RAD51 assembly and recombination. (2) Replication-independent DSBs by contrast, such as those generated by ionizing radiation or restriction enzymes, do appear to require BRCA1 for optimal end resection. BRCA1 may achieve this by directly stimulating the catalytic activities of resection nucleases as well as indirectly by counteracting 53BP1 and its effectors. Once replication-independent DSBs are resected, BRCA1 is again needed to facilitate RAD51 assembly and recombination. Interestingly, loss of 53BP1 affords BRCA1-deficient cells an alternative way to assemble RAD51 at both replication-coupled and -independent DSBs by enabling direct interaction between PALB2 and ubiquitylated histone H2A. However, while this backup pathway can often restore HR to levels sufficient to sustain embryonic development in mice, it is not adequate to prevent tumor formation. This suggests that BRCA1-mediated RAD51 assembly during repair of spontaneous replication-coupled DSBs represents its key function in tumor suppression. Created in BioRender. Zong, D. (2025) https://BioRender.com/q87h401
